Curated chemical-gene interactions, Comparative Toxicogenomics Database
Organism: Homo sapiens

Interactions in context:
- CYP2E1 polymorphism affects the metabolism of [mandelic acid co-treated with the compound] (PMID 25562543)
- EPHX1 polymorphism affects the metabolism of [mandelic acid co-treated with the compound] (PMID 25562543)

Compound: phenylglyoxylic acid (MeSH C012482)
